Reaction: beta-D-glucose:NAD+ 1-oxoreductase
KEGG reaction R01520

Equation:
beta-D-Glucose + NAD+ <=> D-Glucono-1,5-lactone + NADH + H+

Compounds:
* NAD+ (C00003, C21H28N7O14P2)
* NADH (C00004, C21H29N7O14P2)
* H+ (C00080, H)
* D-Glucono-1,5-lactone (C00198, C6H10O6)
* beta-D-Glucose (C00221, C6H12O6)

Substrate-product pairs:
* NAD+ / NADH (RC00001)
* D-Glucono-1,5-lactone / beta-D-Glucose (RC00066)

Pathways:
* Pentose phosphate pathway (map00030)
* Metabolic pathways (map01100)
* Microbial metabolism in diverse environments (map01120)
* Carbon metabolism (map01200)

Enzymes:
* glucose 1-dehydrogenase [NAD(P)+] (EC 1.1.1.47)

Orthologs:
* glucose 1-dehydrogenase (gdh, K00034)

Comment:
* NADP+ (see R01521)
